Text mining of the figure suggests these Homo sapiens genes: CAMK2G, HTR3A, CALM2, CALM3, PICALM, SNAP91, CALM1, CAMK4, ADCY1, ADCY2, ADCY3, ADCY4, ADCY5, ADCY6, ADCY7, ADCY8, ADCY9, ADCY10, PRRT2, PRKCA, PRKCB, PRKCD, PRKCE, PRKCG, PRKCH, PRKCI, PRKCQ, PRKCZ, PRKD3, PRKAR1A, PRKAR1B, PRKAR2A, PRKAR2B, PRKACA, PRKACB, PRKACG, HTR1A, FZD4, NMUR1, LPAR3, LGR6, MRGPRX3, MRGPRX4, GPR151, OXER1, GPRC6A, MRGPRX1, VN1R17P, GPR166P, GRM1, GRM2, GRM3, GRM4, GRM5, GRM6, GRM7, GRM8, CASR, GABBR1, GABBR2, GPR156, GPR158, GPR179, GPRC5A, GPRC5B, GPRC5C, GPRC5D, CAMP

Caption: WZYD alleviates CM via the 5-HT1A and 3A receptor-mediated CREB signaling pathway
Paper: Wuzhuyu Decoction Relieves Chronic Migraine by Regulating 5-HT1A and 3A Receptors-Mediated CREB Signaling Pathway in Brain and Intestine. Zhimin Song, et al. Pharmaceuticals (Basel). 2025 Mar;18(3). PMC11944717, F13
Pathway figure: Wuzhuyu Decoction Relieves Chronic Migraine by Regulating 5-HT1A and 3A Receptors-Mediated CREB Signaling Pathway in Brain and Intestine
